Regulon: YczG regulon
Organism: Bacillus amyloliquefaciens FZB42
Source: RegPrecise 3
Regulator type: Transcription factor
Regulation mode: repressor
Size: 3 genes in 2 operons
Method: comparative genomics reconstruction; positions are relative to the first gene's start codon
Biological process: Utilization of aromatic compounds
Regulator family: ArsR
Regulator locus tag: RBAM_004130
Regulog: YczG - Bacillales

Regulated operons:
- ycnE-nfrA2. Site: GTTCGATAATATTCGAAC at -51 (score 6.5). Genes: ycnE (RBAM_004120): Putative monooxygenase; nfrA2 (RBAM_004110): NAD(P)H-dependent nitro/flavin reductase.
- yczG. Site: GTTCGAATATTATCGAAC at -108 (score 6.5). Genes: yczG (RBAM_004130): Transcriptional regulator, ArsR family.
